Reaction class: C1a-C4a:*-O4a:C2c-C2c; C2b-C2b:*-*:C2b+C2c-C2b+C2c; C2c-C2c:*-*:C1a+C2b+C2b-C4a+C2b+C2b
KEGG reaction class RC02083 (atom-type changes at the reaction centre, the different atoms and the matched atoms)

Substrate-product pairs:
Rhodopinal / 1-Hydroxy-1,2-dihydrolycopene

Reactions:
1-Hydroxy-1,2-dihydrolycopene <=> Rhodopinal (R07834)

Pathways:
Carotenoid biosynthesis (rn00906)
